Type: synthetic organic

Targets:
A1 receptor [Adora1] (antagonist; pKi 6.3; rat; PMID 8691424)
A2A receptor [ADORA2A] (antagonist; pKi 5.2; human; PMID 8691424)
A3 receptor [ADORA3] (antagonist; pKi 5.9; human; PMID 8691424)

Ligand: MRS928